TMEM87A
Organism: Homo sapiens
Identifier: Q8NBN3
Protein name: Golgi-pH regulating cation channel

Regulation collected from pathway and interaction resources:
hsa-miR-142-5p targets the mRNA of TMEM87A [miRTarBase; PMID 33155080]

Intercellular roles and location: cell surface, intracellular, plasma membrane, plasma membrane transmembrane, transmembrane